botryococcenes and methylated squalene biosynthesis

Organisms with evidence: Panax ginseng, Arabidopsis thaliana, Botryococcus braunii BOT22, Rhodopseudomonas palustris BisB5, Saccharomyces cerevisiae, Homo sapiens
Source: MetaCyc

Identifier: PWY-6105
Synonyms: botryococcene hydrocarbon biosynthesis
Pathway class: Triterpenoid Biosynthesis
Expected taxonomic range: Botryococcus

Reaction steps:
1. 2 (2E,6E)-farnesyl diphosphate => presqualene diphosphate + diphosphate (EC 2.5.1.103; RXN-12263)
   enzyme: farnesyl-diphosphate:farnesyl-diphosphate farnesyltransferase [Panax ginseng], encoded by PSS (O48666)
   enzyme: farnesyl-diphosphate:farnesyl-diphosphate farnesyltransferase [Arabidopsis thaliana], encoded by SQS2 (At4g34650), SQS1 (At4g34640); located in endoplasmic reticulum
   enzyme: squalene synthase [Botryococcus braunii], encoded by SS (Q9SDW9)
   enzyme: presqualene diphosphate synthase [Rhodopseudomonas palustris BisB5], encoded by hpnD (Q133E1)
   enzyme: farnesyl-diphosphate:farnesyl-diphosphate farnesyltransferase [Saccharomyces cerevisiae], encoded by ERG9 (YHR190W)
   enzyme: presqualene diphosphate synthase [Botryococcus braunii], encoded by SSL-1 (G0Y286)
   enzyme: farnesyl-diphosphate:farnesyl-diphosphate farnesyltransferase [Homo sapiens], encoded by FDFT1 (P37268); inhibited by zaragozic acid C (competitive); located in endoplasmic reticulum
2. presqualene diphosphate + NADPH + H+ => C30 botryococcene + diphosphate + NADP+ (EC 1.3.1.97; RXN-13291)
   enzyme: C30 botryococcene synthase [Botryococcus braunii], encoded by SSL-3 (G0Y288)
3. S-adenosyl-L-methionine + C30 botryococcene => showacene + S-adenosyl-L-homocysteine + H+ (RXN-13282)
   enzyme: triterpene methyltransferase [Botryococcus braunii], encoded by TMT-3 (H2E7T7)
4. S-adenosyl-L-methionine + showacene => 3,20-dimethyl-1,2,21,22-tetradehydro-2,3,20,21-tetrahydrobotryococcene + S-adenosyl-L-homocysteine + H+ (RXN-13283)
   enzyme: triterpene methyltransferase [Botryococcus braunii], encoded by TMT-3 (H2E7T7)
5. S-adenosyl-L-methionine + 3,20-dimethyl-1,2,21,22-tetradehydro-2,3,20,21-tetrahydrobotryococcene => C33 botryococcene + S-adenosyl-L-homocysteine + H+ (RXN-13310)
   enzyme: unknown reaction, gene not recorded
6. S-adenosyl-L-methionine + C33 botryococcene => a C34 botryococcenes + S-adenosyl-L-homocysteine + H+ (RXN-13311)
   enzyme: unknown reaction, gene not recorded
7. presqualene diphosphate + NADPH + H+ => squalene + diphosphate + NADP+ (EC 1.3.1.96; RXN-13724)
   enzyme: squalene synthase [Botryococcus braunii], encoded by SS (Q9SDW9)
   enzyme: Botryococcus squalene synthase [Botryococcus braunii], encoded by SSL-2 (G0Y287)
   follows step 1
8. S-adenosyl-L-methionine + squalene => 3-methyl-1,2-didehydro-2,3-dihydrosqualene + S-adenosyl-L-homocysteine + H+ (RXN-13284)
   enzyme: triterpene methyltransferase [Botryococcus braunii], encoded by TMT-1 (H2E7T5), TMT-2 (H2E7T6)
9. S-adenosyl-L-methionine + 3-methyl-1,2-didehydro-2,3-dihydrosqualene => 3,22-dimethyl-1,2,23,24-tetradehydro-2,3,22,23-tetrahydrosqualene + S-adenosyl-L-homocysteine + H+ (RXN-13285)
   enzyme: triterpene methyltransferase [Botryococcus braunii], encoded by TMT-2 (H2E7T6), TMT-1 (H2E7T5)

Genes (13): PSS, SQS2, SS, hpnD, ERG9, SSL-1, FDFT1, SQS1, SSL-3, TMT-3, SSL-2, TMT-1, TMT-2
